A drug

Properties
  Formula: C26H25F3N6O5. CH4SO3
  Exact mass: 654.1720
  Mol weight: 654.62

Efficacy
  Antibacterial, Nucleic acid biosynthesis inhibitor

Targets
  DNA gyrase
  topoisomerase IV

Class
  Antibacterial
  DG01550  Quinolone
  DG01549  Fluoroquinolone

The drug described above: Alatrofloxacin mesylate (USAN)
KEGG drug D02470
Also called: Trovan preservative free (TN)

Classification
  Drug groups > Antibacterial > DG01550  Quinolone > DG01549  Fluoroquinolone > DG01214  Alatrofloxacin
  Antimicrobials > Antibacterials > Nucleic acid synthesis inhibitor > Fluoroquinolone

Comment
  Fluoroquinolones
  Active form of prodrug: Trovafloxacin
  Chemical structure group: DG01214

Cross-references
  CAS: 157605-25-9
  PubChem: 7849526
  LigandBox: D02470
